MNXR149799: lithocholate,NADPH:oxygen oxidoreductase (6beta-hydroxylating)

Reaction: H(+) + O2 + NADPH + lithocholate = 6beta-hydroxylithocholate + NADP(+) + H2O
Mass and charge balanced.
Compounds:
- H(+) (MNXM1; mnx:PROTON), H, charge 1, SMILES [H+]
- O2 (MNXM735438; chebi:15379), O2, charge 0, SMILES O=O
- NADPH (MNXM738702; chebi:57783), C21H26N7O17P3, charge -4, SMILES NC(=O)C1=CN([C@@H]2O[C@H](COP(=O)([O-])OP(=O)([O-])OC[C@H]3O[C@@H](N4C=NC5=C4N=CN=C5N)[C@H](OP(=O)([O-])[O-])[C@@H]3O)[C@@H](O)[C@H]2O)C=CC1
- lithocholate (MNXM741060; chebi:29744), C24H39O3, charge -1, SMILES C[C@H](CCC(=O)[O-])[C@H]1CC[C@H]2[C@@H]3CC[C@@H]4C[C@H](O)CC[C@]4(C)[C@H]3CC[C@]12C
- 6beta-hydroxylithocholate (MNXM4420; chebi:58876), C24H39O4, charge -1, SMILES C[C@H](CCC(=O)[O-])[C@H]1CC[C@H]2[C@@H]3C[C@@H](O)[C@@H]4C[C@H](O)CC[C@]4(C)[C@H]3CC[C@]12C
- NADP(+) (MNXM5; chebi:58349), C21H25N7O17P3, charge -3, SMILES NC(=O)C1=CC=C[N+]([C@@H]2O[C@H](COP(=O)([O-])OP(=O)([O-])OC[C@H]3O[C@@H](N4C=NC5=C4N=CN=C5N)[C@H](OP(=O)([O-])[O-])[C@@H]3O)[C@@H](O)[C@H]2O)=C1
- H2O (WATER; mnx:WATER), H2O, charge 0, SMILES [H]O[H]
EC numbers: 1.14.13.94 (Transferred entry: 1.14.14.138)

The same reaction in each source database:
- ModelSEED rxn04982 (lithocholate,NADPH:oxygen oxidoreductase (6beta-hydroxylating); 6beta-hydroxylase; CYP3A10; R07203; cytochrome P450 3A10/lithocholic acid 6beta-hydroxylase; lithocholate 6beta-hydroxylase; lithocholate 6beta-monooxygenase): NADPH + O2 + H+ + Lithocholate = H2O + NADP + Murideoxycholic acid
